Pathway: adenosylcobalamin biosynthesis
Organism: Buchnera aphidicola subsp. Acyrthosiphon pisum (strain APS) (Acyrthosiphon pisum symbiotic bacterium)

Class: Cofactor biosynthesis

Sub-pathway: precorrin-2 from uroporphyrinogen III
Step 1 of 1: Siroheme synthase, gene cysG (BU425), UniProt P57500, EC 2.1.1.107, 1.3.1.76, 4.99.1.4
  uroporphyrinogen III + 2 S-adenosyl-L-methionine = precorrin-2 + 2 S-adenosyl-L-homocysteine + H(+) [RHEA:32459]
  precorrin-2 + NAD(+) = sirohydrochlorin + NADH + 2 H(+) [RHEA:15613]
  siroheme + 2 H(+) = sirohydrochlorin + Fe(2+) [RHEA:24360]
  Function: Multifunctional enzyme that catalyzes the SAM-dependent methylations of uroporphyrinogen III at position C-2 and C-7 to form precorrin-2 via precorrin-1. Then it catalyzes the NAD-dependent ring dehydrogenation of precorrin-2 to yield sirohydrochlorin. Finally, it catalyzes the ferrochelation of sirohydrochlorin to yield siroheme.
  Evidence for the pathway: by sequence model

Sub-pathway: sirohydrochlorin from precorrin-2
Step 1 of 1: Siroheme synthase, gene cysG (BU425), UniProt P57500, EC 2.1.1.107, 1.3.1.76, 4.99.1.4
  uroporphyrinogen III + 2 S-adenosyl-L-methionine = precorrin-2 + 2 S-adenosyl-L-homocysteine + H(+) [RHEA:32459]
  precorrin-2 + NAD(+) = sirohydrochlorin + NADH + 2 H(+) [RHEA:15613]
  siroheme + 2 H(+) = sirohydrochlorin + Fe(2+) [RHEA:24360]
  Function: Multifunctional enzyme that catalyzes the SAM-dependent methylations of uroporphyrinogen III at position C-2 and C-7 to form precorrin-2 via precorrin-1. Then it catalyzes the NAD-dependent ring dehydrogenation of precorrin-2 to yield sirohydrochlorin. Finally, it catalyzes the ferrochelation of sirohydrochlorin to yield siroheme.
  Evidence for the pathway: by sequence model
